Synthesis and degradation of ketone bodies in an unnamed organism
Subsystem of iKS1317 (BioModels BIOMD0000001087), a genome-scale metabolic model of an unnamed organism. It holds 4 reactions and 9 genes.
The model assigns no subsystems; reactions are grouped by the KEGG pathway of their KEGG reaction, so a group may be only a fragment of its pathway.

- (R)-3-Hydroxybutanoate + NAD+ ⇌ Acetoacetate + H+ + NADH in the cytoplasm. (R)-3-Hydroxybutanoate:NAD+ oxidoreductase (EC 1.1.1.30), encoded by 2SCG2.25c.
- Acetoacetate + Succinyl-CoA → Acetoacetyl-CoA + Succinate in the cytoplasm. 3-oxoacid CoA-transferase (Succinyl-CoA: acetoacetate) (EC 2.8.3.5), encoded by SCO6702 and SCO6703.
- 2 Acetyl-CoA ⇌ Acetoacetyl-CoA + CoA in the cytoplasm. acetyl-CoA C-acetyltransferase (EC 2.3.1.9), encoded by SCE25.20 or SCD35.09 or SC8F4.03 or SC5F2A.14 or SC6A5.37.
- Hydroxymethylglutaryl-CoA → Acetoacetate + Acetyl-CoA in the cytoplasm. hydroxymethylglutaryl-CoA lyase (EC 4.1.3.4), encoded by SCO2778.

Genes: 2SCG2.25c, SCE25.20, SCD35.09, SC8F4.03, SC5F2A.14, SC6A5.37, SCO2778, SCO6702, SCO6703